Reaction: 2 a reduced ferredoxin [iron-sulfur] cluster + H(+) + O2 + PG(18:2(9Z,12Z)/16:0) = 2 an oxidized ferredoxin [iron-sulfur] cluster + 1-linoleoyl-2-(3E)-hexadecenoyl-phosphatidylglycerol + 2 H2O
Mass and charge balanced.

The same reaction in each source database:
- MetaCyc: 1-linoleoyl-2-palmitoyl-phosphatidylglycerol + dioxygen + 2 a reduced ferredoxin [iron-sulfur] cluster + 2 H+ => 1-linoleoyl-2-(3E)-hexadecenoyl-phosphatidylglycerol + 2 H2O + 2 an oxidized ferredoxin [iron-sulfur] cluster

Names: palmitoyl-[glycerolipid] 3-(E)-desaturase
EC numbers: 1.14.19.43 (palmitoyl-[glycerolipid] 3-(E)-desaturase)
Source identifiers: MetaCyc RXN-8318
MetaNetX MNXR122254
